Copper
Oryctolagus cuniculus, Comparative Toxicogenomics Database, MeSH D003300

Copper results in increased expression of protein:
- APP (PMID 16886094)

Interactions in context:
- Copper promotes the reaction [Cholesterol, Dietary results in increased expression of APP protein modified form] (PMID 17466388)
